# UDP-N-acetyl-D-galactosamine + GT3 <=> UDP + GT2
KEGG reaction R05952

[Equation]
UDP-N-acetyl-D-galactosamine + GT3 <=> UDP + GT2

[Pathways]
Glycosphingolipid biosynthesis - ganglio series (map00604)
Metabolic pathways (map01100)

[Enzymes]
(N-acetylneuraminyl)-galactosylglucosylceramide N-acetylgalactosaminyltransferase (EC 2.4.1.92)

[Orthologs]
(N-Acetylneuraminyl)-galactosylglucosylceramide N-acetylgalactosaminyltransferase (B4GALNT1, GALGT, K00725): human B4GALNT1
